Regulon: MOCO_RNA_motif regulon
Species: Aeromonas hydrophila subsp. hydrophila ATCC 7966
Database: RegPrecise 3
Biological process: Molybdopterin biosynthesis
Effector: Molybdenum
Regulator family: RF01055
Regulog: MOCO_RNA_motif - Psychromonadaceae/Aeromonadales
Regulator type: RNA regulatory element
Size: 1 genes in 1 operons
Method: comparative genomics reconstruction; positions are relative to the first gene's start codon

Regulated operons:
Operon moaA
  Element: AACTAGATGAACTCC... at -93 (score 92.5)
  moaA (AHA_1583): Molybdenum cofactor biosynthesis protein MoaA
